Organism: Methylorubrum extorquens (strain PA1) (Methylobacterium extorquens)

Member: Formate--tetrahydrofolate ligase, gene fhs (Mext_0414), UniProt A9VZT0, EC 6.3.4.3
  (6S)-5,6,7,8-tetrahydrofolate + formate + ATP = (6R)-10-formyltetrahydrofolate + ADP + phosphate [RHEA:20221]
  Evidence for the pathway: by sequence model
Member: Serine hydroxymethyltransferase, gene glyA (Mext_3171), UniProt A9VYW6, EC 2.1.2.1
  (6R)-5,10-methylene-5,6,7,8-tetrahydrofolate + glycine + H2O = (6S)-5,6,7,8-tetrahydrofolate + L-serine [RHEA:15481]
  Cofactors: pyridoxal 5'-phosphate
  Location: Cytoplasm
  Function: Catalyzes the reversible interconversion of serine and glycine with tetrahydrofolate (THF) serving as the one-carbon carrier. This reaction serves as the major source of one-carbon groups required for the biosynthesis of purines, thymidylate, methionine, and other important biomolecules. Also exhibits THF-independent aldolase activity toward beta-hydroxyamino acids, producing glycine and aldehydes, via a retro-aldol mechanism.
  Evidence for the pathway: by sequence model

Pathway: tetrahydrofolate interconversion (one-carbon metabolism) in Methylorubrum extorquens (strain PA1) (Methylobacterium extorquens).
